Plasma Metabolomics Profile of “Insulin Sensitive” Male Hypogonadism after Testosterone Replacement Therapy
Plasma Metabolomics Profile of “Insulin Sensitive” Male Hypogonadism after Testosterone Replacement Therapy. Lello Zolla, et al. Int J Mol Sci. 2022 Feb;23(3):1916. PMC8836772, F2

Metabolomic profile of glucose metabolism. (A) All glycolytic intermediates were upregulated after TRT. (B) Intermediates of pentose phosphate pathway were restored to that similar to control. (C) Decrease of glutathione disulphide as a marker of the improvement of oxidative stress. Deregulation of level of NAD and NADH. (D) The glycerol shuttle was not active to contribute to the oxidative phosphorylation pathway in the mitochondria. It was used for phospholipid synthesis. All data are shown as mean ± SEM of fold-change relative to the metabolite levels in controls. * p < 0.05.

Possible Homo sapiens genes, matched automatically to the figure's text: TH, SYCP3, PLXNB1, SELENOP, MMEL1, SEPTIN1, XRN1, LBR
